Pathway figure: Alteration of synthesis and degradation pathways of glycosphingolipids in the physiopathology of HSP
Paper: Lipids in the Physiopathology of Hereditary Spastic Paraplegias. Frédéric Darios, et al. Front Neurosci. 2020;14:74. PMC7059351, F2
Possible Homo sapiens genes, matched automatically to the figure's text: B4GALNT1, GALC, ARSA, GBA2, AFA
Possible Mus musculus genes, matched automatically to the figure's text: B4galnt1, Galc, Arsa, Gba2, fa

Caption: Alteration of synthesis and degradation pathways of glycosphingolipids in the physiopathology of HSP. The different steps of glycosphingolipid biosynthesis occur in the endoplasmic reticulum and the Golgi apparatus by progressive addition of the molecules indicated in the top right panel. Following internalization by endocytosis, plasma membrane glycosphinglipids are progressively degraded in lysosome into basic building blocks. The products of HSP-mutated genes that are implicated in the metabolism of glycosphingolipids are highlighted in red. FA, fatty acids; hFA, hydroxylated fatty acids; Cer, Ceramide; Gal-Cer, Galatosyl-ceramide; Glc-Cer, Glucosyl-ceramide; Lac-Cer, Lactosyl-ceramide; Sulf: Sulfatides; Sph, Sphingosine; FA2H, fatty acid-2-hydroxylase; GBA2, β-glucosidase 2; B4GALNT1, β-1,4-N-acetyl-galactosaminyltransferase; GALC, Galactosyl-cerebrosidase; ARSA, Arylsulfatase A. It has been proposed that some gangliosides could be recycled from the lysosomes using a salvage pathway. Whether spatacsin could be implicated in such pathway is still unclear.
